Pathway: fatty acid biosynthesis
Organism: Shewanella halifaxensis (strain HAW-EB4)

Class: Lipid metabolism

Member: 3-hydroxydecanoyl-[acyl-carrier-protein] dehydratase, gene fabA (Shal_2348), UniProt B0TIX2, EC 4.2.1.59, 5.3.3.14
  a (3R)-hydroxyacyl-[ACP] = a (2E)-enoyl-[ACP] + H2O [RHEA:13097]
  (3R)-hydroxydecanoyl-[ACP] = (2E)-decenoyl-[ACP] + H2O [RHEA:41860]
  (2E)-decenoyl-[ACP] = (3Z)-decenoyl-[ACP] [RHEA:23568]
  Location: Cytoplasm
  Evidence for the pathway: by sequence model
